gypsogenin-28-beta-D-glucoside (cpd25695) in ModelSEED biochemistry

formula C36H56O9, charge 0, mass 632.0; SMILES CC1(C)CC[C@]2(C(=O)OC3OC(CO)[C@@H](O)[C@H](O)[C@@H]3O)CC[C@]3(C)C(=CCC4[C@@]5(C)CC[C@H](O)[C@@](C)(C=O)C5CC[C@]43C)C2C1; InChIKey JGTHNRAJDIUMIQ-XKSKYZNJSA-N

MetaCyc CPD-9472

Formed in:
- Gypsogenin + UDP-GLUCOSE <=> UDP + gypsogenin-28-beta-D-glucoside (rxn25302, EC 2.4.1.-)
- UDP-glucose + Gypsogenin <=> UDP + gypsogenin-28-beta-D-glucoside (rxn37392, EC 2.4.1.-)